Reaction: GTP + D-Fructose 6-phosphate <-> GDP + D-Fructose 1,6-bisphosphate (SABIO-RK)

Aspergillus niger: 6-phosphofructokinase (EC 2.7.1.11), pfkA (P78985). Source: Partial purification and regulatory properties of phosphofructokinase from Aspergillus niger (PMID 6223622).
  GTP + D-Fructose 6-phosphate => D-Fructose 1,6-bisphosphate + GDP; tissue mycelium; rate law Michaelis-Menten; pH 7.8, 30 °C; concentration(GTP) 0 to 0.002 M, Km(GTP) 8e-05 M, concentration(D-Fructose 1,6-bisphosphate) 0.004 M, concentration(unknown compound) 0.0013 mg/ml
Escherichia coli: 6-phosphofructokinase (EC 2.7.1.11).
  D-Fructose 6-phosphate + GTP => GDP + D-Fructose 1,6-bisphosphate; pH 8.5, 30 °C; Km(D-Fructose 6-phosphate) 0.0008 M, concentration(D-Fructose 6-phosphate) 0 to 0.002 M, concentration(GTP) 0 to 0.002 M, Vmax 0.00051 katal g^-1, concentration(unknown compound) 0.0035 mg/ml, Km(GTP) 0.00023 M
Escherichia coli: 6-phosphofructokinase (EC 2.7.1.11). Source: Identification of residues of Escherichia coli phosphofructokinase that contribute to nucleotide binding and specificity (PMID 10194349).
  D-Fructose 6-phosphate + GTP => D-Fructose 1,6-bisphosphate + GDP; rate law Michaelis-Menten; recombinant; pH 7.2, 30 °C; Km(GTP) 0.0043 M, concentration(D-Fructose 6-phosphate) 0.001 M
  GTP + D-Fructose 6-phosphate => GDP + D-Fructose 1,6-bisphosphate; concentration(D-Fructose 6-phosphate) 0.001 M, Km(GTP) 0.0088 M
  GTP + D-Fructose 6-phosphate => GDP + D-Fructose 1,6-bisphosphate; concentration(D-Fructose 6-phosphate) 0.001 M, Km(GTP) 0.0037 M
  D-Fructose 6-phosphate + GTP => D-Fructose 1,6-bisphosphate + GDP; Km(GTP) 0.0051 M, concentration(D-Fructose 6-phosphate) 0.001 M
  GTP + D-Fructose 6-phosphate => GDP + D-Fructose 1,6-bisphosphate; Km(GTP) 0.0064 M, concentration(D-Fructose 6-phosphate) 0.001 M
  GTP + D-Fructose 6-phosphate => GDP + D-Fructose 1,6-bisphosphate; concentration(D-Fructose 6-phosphate) 0.001 M, Km(GTP) 0.0095 M
  GTP + D-Fructose 6-phosphate => GDP + D-Fructose 1,6-bisphosphate; concentration(D-Fructose 6-phosphate) 0.001 M, Km(GTP) 0.0107 M
  GTP + D-Fructose 6-phosphate => D-Fructose 1,6-bisphosphate + GDP; concentration(D-Fructose 6-phosphate) 0.001 M, Km(GTP) 0.0071 M
  GTP + D-Fructose 6-phosphate => D-Fructose 1,6-bisphosphate + GDP; concentration(D-Fructose 6-phosphate) 0.001 M, Km(GTP) 0.0055 M
  D-Fructose 6-phosphate + GTP => D-Fructose 1,6-bisphosphate + GDP; concentration(D-Fructose 6-phosphate) 0.001 M, Km(GTP) 0.0086 M
  GTP + D-Fructose 6-phosphate => GDP + D-Fructose 1,6-bisphosphate; concentration(D-Fructose 6-phosphate) 0.001 M, Km(GTP) 0.0063 M
  GTP + D-Fructose 6-phosphate => D-Fructose 1,6-bisphosphate + GDP; Km(GTP) 0.0085 M, concentration(D-Fructose 6-phosphate) 0.001 M
  GTP + D-Fructose 6-phosphate => D-Fructose 1,6-bisphosphate + GDP; concentration(D-Fructose 6-phosphate) 0.001 M, Km(GTP) 0.0021 M
  GTP + D-Fructose 6-phosphate => D-Fructose 1,6-bisphosphate + GDP; concentration(D-Fructose 6-phosphate) 0.001 M, Km(GTP) 0.00143 M
  D-Fructose 6-phosphate + GTP => D-Fructose 1,6-bisphosphate + GDP; Km(GTP) 0.00062 M, concentration(D-Fructose 6-phosphate) 0.001 M
  GTP + D-Fructose 6-phosphate => D-Fructose 1,6-bisphosphate + GDP; Km(GTP) 0.00167 M, concentration(D-Fructose 6-phosphate) 0.001 M
Escherichia coli: 6-phosphofructokinase (EC 2.7.1.11), pfkB (P06999). Source: Further kinetic characterization of the non-allosteric phosphofructokinase from Escherichia coli K-12 (PMID 6448638).
  D-Fructose 6-phosphate + GTP => D-Fructose 1,6-bisphosphate + GDP; cofactor Mg2+; pH 8.4, 25 °C; concentration(D-Fructose 6-phosphate) 0.0003 M, concentration(GTP) 0.002 M, concentration(unknown compound) 0.001 mg/ml, concentration(Mg2+) 0.02 M, Km(D-Fructose 6-phosphate) 4.2e-05 M
  D-Fructose 6-phosphate + GTP => D-Fructose 1,6-bisphosphate + GDP; cofactor Mg2+; pH 8.4, 25 °C; concentration(Mg2+) 0.002 M, concentration(D-Fructose 6-phosphate) 0.0003 M, Km(D-Fructose 6-phosphate) 5.6e-05 M, concentration(unknown compound) 0.001 mg/ml, concentration(GTP) 0.0002 M
  D-Fructose 6-phosphate + GTP => D-Fructose 1,6-bisphosphate + GDP; cofactor Mn2+; pH 8.4, 25 °C; Km(GTP) 0.00025 M, concentration(D-Fructose 6-phosphate) 0.001 M, concentration(unknown compound) 0.001 mg/ml, concentration(Mn2+) 0.004 M
Geobacillus stearothermophilus: 6-phosphofructokinase (EC 2.7.1.11), pfkA (P00512). Source: Kinetic characteristics of phosphofructokinase from Bacillus stearothermophilus: MgATP nonallosterically inhibits the enzyme (PMID 8136379).
  GTP + D-Fructose 6-phosphate => GDP + D-Fructose 1,6-bisphosphate; rate law Michaelis-Menten; recombinant; pH 8.2, 30 °C; concentration(D-Fructose 6-phosphate) 5e-05 to 0.001 M, kcat 81.86 s^-1, concentration(GTP) 0.0006 M, Km(D-Fructose 6-phosphate) 2.8e-05 ± 4e-06 M
  D-Fructose 6-phosphate + GTP => GDP + D-Fructose 1,6-bisphosphate; rate law Michaelis-Menten; recombinant; pH 8.2, 30 °C; Km(GTP) 0.00018 ± 1e-05 M, concentration(GTP) 0 to 0.01 M, concentration(D-Fructose 6-phosphate) 0.001 M, kcat 81.76 s^-1
Musa acuminata: 6-phosphofructokinase (EC 2.7.1.11).
  D-Fructose 6-phosphate + GTP => GDP + D-Fructose 1,6-bisphosphate; rate law Michaelis-Menten; pH 7.3, 25 °C; Vmax 4.5e-05 mol s^-1 g^-1, Km(GTP) 3.8e-05 M, concentration(D-Fructose 6-phosphate) 0.004 M, Vmax/Km(GTP) 1.183 l g^-1 s^-1
Thermotoga maritima: 6-phosphofructokinase (EC 2.7.1.11), pfkA (Q9WY52). Source: Thermotoga maritima phosphofructokinases: expression and characterization of two unique enzymes (PMID 11133978).
  D-Fructose 6-phosphate + GTP => D-Fructose 1,6-bisphosphate + GDP; recombinant; pH 7.8, 50 °C; concentration(D-Fructose 6-phosphate) 0.003 M, concentration(GTP) 0.0005 M, Km(GTP) 0.00136 M, Vmax 0.0049 katal g^-1, Vmax/Km(GTP) 3.5 katal M^-1 g^-1
Trypanosoma cruzi: 6-phosphofructokinase (EC 2.7.1.11), pfk (Q4E657). Source: Regulation of energy metabolism in Trypanosoma (Schizotrypanum) cruzi epimastigotes. I. Hexokinase and phosphofructokinase (PMID 6235452).
  D-Fructose 6-phosphate + GTP => D-Fructose 1,6-bisphosphate + GDP; tissue epimastigote; rate law Michaelis-Menten; pH 7.4, 25 °C; Km(GTP) 7.9e-05 M, concentration(GTP) 0 to 0.001 M, concentration(unknown compound) 0.04 to 0.1 mg/ml, concentration(D-Fructose 6-phosphate) 0.001 M